Organism: Drosophila willistoni (Fruit fly)

Member: F-box/SPRY domain-containing protein 1, gene Fsn, UniProt B4MR59
  Location: Synapse
  Function: Required in the presynaptic motoneuron to down-regulate the levels of wnd and restrain synaptic terminal growth at the neuromuscular junction (NMJ).
  Evidence for the pathway: by similarity
Member: Ubiquitin-conjugating enzyme E2 S, gene GK16201, UniProt B4N208, EC 2.3.2.23
  S-ubiquitinyl-[E1 ubiquitin-activating enzyme]-L-cysteine + [E2 ubiquitin-conjugating enzyme]-L-cysteine = [E1 ubiquitin-activating enzyme]-L-cysteine + S-ubiquitinyl-[E2 ubiquitin-conjugating enzyme]-L-cysteine.
  Evidence for the pathway: by sequence model
Member: Kelch-like protein diablo, gene dbo, UniProt B4MXW3
  Function: Probable substrate-specific adapter of an E3 ubiquitin-protein ligase complex which mediates the ubiquitination and subsequent proteasomal degradation of target proteins. May have a role in synapse differentiation and growth (By similarity).
  Evidence for the pathway: by similarity
Member: Protein cereblon, gene ohgt, UniProt B4N8G7
  Location: Nucleus
  Function: Substrate recognition component of a DCX (DDB1-CUL4-X-box) E3 protein ligase complex that mediates the ubiquitination and subsequent proteasomal degradation of target proteins. Has an essential role in mediating growth by negatively regulating insulin signaling. It also has a role in maintaining presynaptic function in the neuromuscular junction synapses of third-instar larvae.
  Evidence for the pathway: by similarity
Member: E3 ubiquitin-protein ligase sina, gene sina, UniProt Q8I147, EC 2.3.2.27
  S-ubiquitinyl-[E2 ubiquitin-conjugating enzyme]-L-cysteine + [acceptor protein]-L-lysine = [E2 ubiquitin-conjugating enzyme]-L-cysteine + N(6)-ubiquitinyl-[acceptor protein]-L-lysine.
  Location: Cytoplasm. Nucleus
  Function: E3 ubiquitin-protein ligase that is required for specification of R7 photoreceptor cell fate in the eye by mediating the ubiquitination and subsequent proteasomal degradation of Tramtrack (ttk). E3 Ubiquitin ligases accept ubiquitin from an E2 ubiquitin-conjugating enzyme in the form of a thioester and then directly transfers the ubiquitin to targeted substrates. Acts via the formation of a complex with ebi and phyl that ubiquitinates the transcription repressor ttk, a general inhibitor of photoreceptor differentiation, in a subset of photoreceptor cells in the eye, leading to the differentiation of cells into neurons. Also involved in external sensory organ development.

Pathway: protein ubiquitination (protein modification) in Drosophila willistoni (Fruit fly).
